Organism: Paramagnetospirillum magneticum (strain ATCC 700264 / AMB-1) (Magnetospirillum magneticum)

Member: 3-deoxy-manno-octulosonate cytidylyltransferase, gene kdsB (amb4168), UniProt Q2VZK3, EC 2.7.7.38
  3-deoxy-alpha-D-manno-oct-2-ulosonate + CTP = CMP-3-deoxy-beta-D-manno-octulosonate + diphosphate [RHEA:23448]
  Location: Cytoplasm
  Evidence for the pathway: by sequence model

Pathway: lipopolysaccharide biosynthesis (bacterial outer membrane biogenesis) in Paramagnetospirillum magneticum (strain ATCC 700264 / AMB-1) (Magnetospirillum magneticum).
